The Protein-induced Lipid Toroidal Pore (Lipid Pore) Family (TC 1.D.40)
============================================================

Transporter Classification Database family. Class 1: Channels/Pores; subclass 1.D: Non-Ribosomally Synthesized Channels.

Stoddart et al. 2014 provided evidence for membrane proteins that stabilize lipid pores, probably as toroidal structures. They examined mutants of the staphylococcal α-hemolysin pore so severely truncated that the protein could not span a bilayer. The doughnut-like structures elicited well-defined transmembrane ionic currents by inducing pore formation in the underlying lipids. The formation of lipid pores, produced by a structurally defined protein, is supported by the lipid and voltage dependences of pore formation, and by molecular dynamics simulations. The role of stabilized lipid pores in amyloid disease, the action of antimicrobial peptides, and the assembly of the membrane- attack complexes of the immune system were discussed (Stoddart et al. 2014).